Gluconeogenesis in Aeromonas hydrophila subsp. hydrophila (strain ATCC 7966 / DSM 30187 / BCRC 13018 / CCUG 14551 / JCM 1027 / KCTC 2358 / NCIMB 9240 / NCTC 8049)

Class: Carbohydrate biosynthesis

Member: Fructose-1,6-bisphosphatase class 1, gene fbp (AHA_2002), UniProt A0KJT2, EC 3.1.3.11
  beta-D-fructose 1,6-bisphosphate + H2O = beta-D-fructose 6-phosphate + phosphate [RHEA:11064]
  Cofactors: Mg(2+)
  Location: Cytoplasm
  Evidence for the pathway: by sequence model
Member: Glucose-6-phosphate isomerase, gene pgi (AHA_0154), UniProt A0KEM2, EC 5.3.1.9
  alpha-D-glucose 6-phosphate = beta-D-fructose 6-phosphate [RHEA:11816]
  Location: Cytoplasm
  Evidence for the pathway: by sequence model
